RNF25 (ring finger protein 25)
Signalling relations curated in SPIKE. Organism: Homo sapiens.

Interacts with: RELA (IP) [PMID 12748188, 16189514]